# zidesamtinib
Type: synthetic organic, approved drug

Targets:
c-ros oncogene 1, receptor tyrosine kinase [ROS1] (inhibitor, inhibition; pKi 7.3; human)
c-ros oncogene 1, receptor tyrosine kinase [ROS1] (inhibitor, inhibition; pIC50 9.1; human; PMID 36511802)
neurotrophic receptor tyrosine kinase 1 [NTRK1] (inhibitor, inhibition; pKi 6.3-7.3; human)